Type: synthetic organic

Targets:
coagulation factor X [F10] (inhibitor, inhibition; pKi 9.4; human; PMID 12039587)
transmembrane serine protease 2 [TMPRSS2] (inhibitor, inhibition; pIC50 6.2; human; PMID 34136758)

Ligand: otamixaban